Ptpn12 (MGI:MGI:104673)
Organism: Mus musculus
Type: Gene Ontology causal activity model

Annotated activities:
- Ptpn12 acts causally upstream of or within protein dephosphorylation [PMID 7772023]
- Ptpn12 has phosphoprotein phosphatase activity [PMID 7772023]
- Ptpn12 has protein binding; input Pxn [PMID 14699151]
Other statements:
- Ptpn12 (located in cytosol) [PMID 7772023]